F7AD18
Organism: Mus musculus

Receptors in cell-cell communication lists:
1. Cd4 (T-cell surface glycoprotein CD4): listed by OmniPath ligrecextra; stimulation